Peptidoglycan recycling in Picosynechococcus sp. (strain ATCC 27264 / PCC 7002 / PR-6) (Agmenellum quadruplicatum)

Class: Cell wall biogenesis

Member: Anhydro-N-acetylmuramic acid kinase, gene anmK (SYNPCC7002_A2790), UniProt B1XMP0, EC 2.7.1.170
  1,6-anhydro-N-acetyl-beta-muramate + ATP + H2O = N-acetyl-D-muramate 6-phosphate + ADP + H(+) [RHEA:24952]
  Evidence for the pathway: by sequence model
